Epigenetic regulation of WNT signaling in chronic lymphocytic leukemia
Epigenetic regulation of WNT signaling in chronic lymphocytic leukemia. Lynda B Bennett, et al. Epigenomics. ;2(1):53-70. PMC2869094, Figure 1

The genes shown in solid black have previously been reported to be dysregulated through DNA methylation, histone modifications, miRNA expression and combinations of these mechanisms. How they affect the overall signaling pathway is not yet known.LEF: Lymphoid enhancing factor; SFRP: Soluble frizzled protein.

Text mining of the figure suggests these Homo sapiens genes: WIF1, CTNNB1, DVL1, GSK3B, APC, DVL2, PPP2CA, ITCH, BCL9, CCND1, LEF1, CCND2, CCND3, MYC, TLE2, TLE1, FOSL1, JUN, LRP6, LRP5, CDH1
